P14 deficiency
KEGG disease H01218
Category: Primary immunodeficiency

The deficiency of the late endosomal-lysosomal MEK binding partner 1 (MP1)-interacting protein (also known as p14 and MAPBPIP) causes a primary immunodeficiency syndrome comprising congenital neutropenia, partial albinism, short stature and B-cell and cytotoxic T-cell deficiency. This protein is an adaptor molecule orchestrating the subcellular anatomy of MAP kinase signaling, and is crucial for the function of neutrophils, B cells, cytotoxic T cells and melanocytes.

Genes
- MAPBPIP (late endosomal/lysosomal adaptor, MAPK and MTOR activator 2)

Classification
- Human diseases in ICD-11 classification > 04 Diseases of the immune system > Immune system disorders involving white cell lineages > 4B00  Disorders of neutrophil number

Cross-references
- ICD-11: 4B00.00
- OMIM: 610798

References
- Notarangelo LD et al. Primary immunodeficiencies: 2009 update. J Allergy Clin Immunol 124:1161-78 (2009) doi:10.1016/j.jaci.2009.10.013
- Rezaei N et al. Neutropenia and primary immunodeficiency diseases. Int Rev Immunol 28:335-66 (2009) doi:10.1080/08830180902995645
- Bohn G et al. A novel human primary immunodeficiency syndrome caused by deficiency of the endosomal adaptor protein p14. Nat Med 13:38-45 (2007) doi:10.1038/nm1528
